cis-39-C59oyl-ACP (cpd16932) in ModelSEED biochemistry

formula C70H135N2O9PRS, charge -1, mass 1211.0

Formed in:
- H2O + S-Adenosyl-L-methionine + cis-19-cis-39-C58oyl-ACP <=> S-Adenosyl-homocysteine + H+ + cis-39-C59oyl-ACP (rxn13485)
Consumed in:
- NAD + cis-39-C59oyl-ACP <=> NADH + H+ + 19-keto-cis-39-C59oyl-ACP (rxn13486)